allyl isothiocyanate
Type: synthetic organic

Targets:
- TRPA1 [Trpa1] (activator, activation; pEC50 4.7; mouse; PMID 15046718)
- TRPA1 [Trpa1] (activator, activation; pEC50 5.0; rat; PMID 14712238)
- TRPA1 [TRPA1] (activator, activation; pEC50 4.2; human; PMID 17164327)